MROH2B (Homo sapiens): relations recorded in Comparative Toxicogenomics Database
Gene-to-gene relations here were derived automatically, often by joining two papers through a shared chemical. They need not mean that one gene acts on the other.

MROH2B has its state changed by CXCL8 [PMID 25435355, 28238931]; HSPA1A [PMID 25435355, 31730894].
MROH2B is affected by aflatoxin B1 [PMID 27153756]; benzo[a]pyrene [PMID 25435355, 27901495]; valproic acid [PMID 29154799].